# Lipid phosphate phosphohydrolase 2 (PPAP2C, UniProt O43688)

Organism: Homo sapiens
EC: 3.1.3.4
Copies in the complex: 2

## Function
Catalyzes the conversion of phosphatidic acid (PA) to diacylglycerol (DG). In addition it hydrolyzes lysophosphatidic acid (LPA), ceramide-1-phosphate (C-1-P) and sphingosine-1-phosphate (S-1-P). The relative catalytic efficiency is PA > C-1-P > LPA > S-1-P.

## Reactions catalysed
PA(16:0/16:0) => DG(16:0/16:0/0:0) + Phosphate